Complex: CCR4-NOT-TOB1 complex
Species: Homo sapiens
Database: CORUM
Description: The study showed that Tob1 protein associates with the components of the CCR4-NOT complex except Cnot4, Cnot6,and Cnot8. The authors assume that Tob1 could associate with the whole CCR4-NOT complex. The reason why the study failed to identify Cnot4, Cnot6, and Cnot8 in the Tob immunoprecipitates is unclear.
Functions: nuclear-transcribed mRNA catabolic process, deadenylation-dependent decay; regulation of DNA-templated transcription
Cell line: HeLa S3 cells
Purification: coimmunoprecipitation; chromatography technology
Reference: PMID 18377426

Subunits (8):
- CNOT1 (CCR4-NOT transcription complex subunit 1): CCR4-NOT transcription complex subunit 1
- CNOT10 (CCR4-NOT transcription complex subunit 10): CCR4-NOT transcription complex subunit 10
- CNOT2 (CCR4-NOT transcription complex subunit 2): CCR4-NOT transcription complex subunit 2
- CNOT3 (CCR4-NOT transcription complex subunit 3): CCR4-NOT transcription complex subunit 3
- CNOT6L (CCR4-NOT transcription complex subunit 6 like): CCR4-NOT transcription complex subunit 6-like
- CNOT7 (CCR4-NOT transcription complex subunit 7): CCR4-NOT transcription complex subunit 7
- CNOT9 (CCR4-NOT transcription complex subunit 9): CCR4-NOT transcription complex subunit 9
- TOB1 (transducer of ERBB2, 1): Protein Tob1
